Organism: Rhodococcus jostii (strain RHA1)

Sub-pathway: (S)-dihydroorotate from bicarbonate
Step 2 of 3: Aspartate carbamoyltransferase catalytic subunit, gene pyrB (RHA1_ro07148), UniProt Q0S0M4, EC 2.1.3.2
  carbamoyl phosphate + L-aspartate = N-carbamoyl-L-aspartate + phosphate + H(+) [RHEA:20013]
  Evidence for the pathway: by sequence model

Pathway: UMP biosynthesis via de novo pathway (pyrimidine metabolism) in Rhodococcus jostii (strain RHA1).
